Organism: Homo sapiens
Source: CollecTRI2
Regulator class: candidate transcription cofactor
Content: signed links from curated resources and from text mining of abstracts (ExTRI2); counts in brackets are statements of an increase or a decrease

Activated targets (10):
- ERBB2 (erb-b2 receptor tyrosine kinase 2): ExTRI2; PMID 30284063
- RELA (RELA proto-oncogene, NF-kB subunit): GOA; PMID 26764146
- THBS1 (thrombospondin 1): ExTRI2 (2 up, 0 down); PMID 32393053
- MYOD1 (myogenic differentiation 1): ExTRI2; PMID 34852230
- FOXG1 (forkhead box G1): ExTRI2; PMID 27995975
- ADH4 (alcohol dehydrogenase 4 (class II), pi polypeptide): ExTRI2 (2 up, 0 down); PMID 33556337
- CCNB1 (cyclin B1): ExTRI2, GOA (2 up, 0 down); PMID 22053081
- IL2 (interleukin 2): GOA; PMID 25336585
- ESR1 (estrogen receptor 1): ExTRI2; PMID 32673398
- AKR1A1 (aldo-keto reductase family 1 member A1): ExTRI2; PMID 33556337

Repressed targets (11):
- AGO2 (argonaute RISC catalytic component 2): ExTRI2; PMID 26242502
- CDH1 (cadherin 1): ExTRI2 (0 up, 2 down); PMID 28555645, 29487329
- CDH2 (cadherin 2): ExTRI2; PMID 29487329
- EGR2 (early growth response 2): ExTRI2; PMID 22792185, 28834756
- GRIN2A (glutamate ionotropic receptor NMDA type subunit 2A): ExTRI2; PMID 20159450
- MIR16-1 (microRNA 16-1): ExTRI2; PMID 27385819
- SNAI1 (snail family transcriptional repressor 1): ExTRI2; PMID 29487329
- TNFAIP3 (TNF alpha induced protein 3): ExTRI2; PMID 26764146
- VEGFA (vascular endothelial growth factor A): ExTRI2; PMID 26588727
- VIM (vimentin): ExTRI2; PMID 29487329
- ZEB1 (zinc finger E-box binding homeobox 1): ExTRI2; PMID 29487329

Targets with no sign in the literature, given a positive sign by the database's default rules (12):
- CCR5 (C-C motif chemokine receptor 5): ExTRI2; PMID 16936726
- CD44 (CD44 molecule (IN blood group)): ExTRI2; PMID 22961379
- CDKN1A (cyclin dependent kinase inhibitor 1A): ExTRI2; PMID 19008947
- DICER1 (dicer 1, ribonuclease III): ExTRI2; PMID 26242502
- HPSE (heparanase): ExTRI2; PMID 22363633, 25616966, 27685626
- IGF2 (insulin like growth factor 2): ExTRI2; PMID 29245946
- MIR215 (microRNA 215): ExTRI2; PMID 32400052
- POLR3D (RNA polymerase III subunit D): ExTRI2; PMID 18852463
- RASSF1 (Ras association domain family member 1): ExTRI2; PMID 16936726
- SYNE2 (spectrin repeat containing nuclear envelope protein 2): ExTRI2; PMID 25313066
- TGFBR1 (transforming growth factor beta receptor 1): ExTRI2; PMID 36755335
- TNRC6A (trinucleotide repeat containing adaptor 6A): ExTRI2; PMID 26242502

Regulator: AGO1 (argonaute RISC component 1)
